Organism: Homo sapiens
EC: 2.7.11.34
Location: Cytoplasm
General function: Involved in protein kinase activity
Specific function: ATP + a protein = ADP + a phosphoprotein
Domains: Pkinase (PF00069)

Associated metabolites
Magnesium; Adenosine triphosphate; ADP

Gene Ontology
Function: binding; protein serine/threonine kinase activity; protein kinase activity; catalytic activity; transferase activity; transferase activity, transferring phosphorus-containing groups; atp binding; adenyl ribonucleotide binding; kinase activity; adenyl nucleotide binding; purine nucleoside binding; nucleoside binding
Process: protein amino acid phosphorylation; metabolic process; phosphate metabolic process; phosphorylation; cellular metabolic process; phosphorus metabolic process

References
PMID 18669648, PMID 18691976, PMID 19369195, PMID 19413330, PMID 17344846, PMID 11701951

Protein: Serine/threonine-protein kinase Nek7 (gene NEK7, UniProt Q8TDX7, HMDBP01432, locus 1q31.3); also called Never in mitosis A-related kinase 7, NimA-related protein kinase 7